Drug: Diaziquone (USAN/INN)
KEGG drug D03774

## Properties
  Formula: C16H20N4O6
  Exact mass: 364.1383
  Mol weight: 364.35

## Efficacy
  Antineoplastic, Alkylating agent

## Targets
  DNA

## Class
  Antineoplastic
  DG01677  Alkylating agent
  DG01723  Ethylene imine

## Classification
  Drug groups > Antineoplastic > DG01677  Alkylating agent > DG01723  Ethylene imine

## Cross-references
  CAS: 57998-68-2
  PubChem: 17397863
  LigandBox: D03774
  NIKKAJI: J22.970I
